Relations of Homo sapiens ACSL1 in Recon X, through Pathway Commons (part 2 of 2)
These relations were computed from reaction records, so a cited paper may support only one of the underlying steps.

ACSL1 catalyses a step that precedes the step catalysed by ACP6 [PMID 3741411, 6884990, 10884298, 12239217, 12543708, 15026425 and 1 more]; ACSBG2 [PMID 15292367, 16868315, 17762044]; ACSL3 [PMID 1531127, 9784915, 10479480, 10675551, 11060359, 11356164 and 2 more]; ACSL4 [PMID 1531127, 9784915, 10479480, 10675551, 11060359, 11356164 and 2 more]; ACSL5 [PMID 1531127, 9784915, 10479480, 10675551, 11060359, 11356164 and 3 more]; ACSM1 [PMID 3297476, 9784915, 10479480, 10675551, 11470804, 11707336]; ACSS1 [PMID 4326157, 9784915, 10479480, 10675551, 11150295, 11707336]; ACSS2 [PMID 10843999, 12623130, 15292367]; ADH1A [PMID 9784915, 10479480, 10675551, 11707336]; ADH1B [PMID 9784915, 10479480, 10675551, 11707336]; ADH1C [PMID 9784915, 10479480, 10675551, 11707336]; ADH4 [PMID 9784915, 10479480, 10675551, 11707336]; ADH5 [PMID 9784915, 10479480, 10675551, 11707336]; ADH6 [PMID 9784915, 10479480, 10675551, 11707336]; ADH7 [PMID 9784915, 10479480, 10675551, 11707336]; AK1 [PMID 1531127, 10548543, 15292367]; AK2 [PMID 195572, 5484814, 6182143, 8843353, 9434148, 9784915 and 7 more]; AK3 [PMID 9784915, 10479480, 10548543, 10675551, 11485571, 11707336]; AK5 [PMID 1531127, 9434148, 10215863, 10548543, 15292367]; AK7 [PMID 1531127, 10548543, 15292367]; ALDH1A3 [PMID 1531127, 6884990, 11579996, 11946484, 12810727, 15292367]; ALDH1B1 [PMID 9784915, 9799565, 9862787, 11368003]; ALDH2 [PMID 9784915, 9799565, 9862787, 11368003]; ALDH3A1 [PMID 1531127, 6884990, 9784915, 9799565, 9862787, 11368003 and 4 more]; ALDH3A2 [PMID 9784915, 9799565, 9862787, 11368003].
ACSL1 catalyses a step that precedes the step catalysed by ALDH3B1 [PMID 1531127, 6884990, 11579996, 11946484, 12810727, 15292367]; ALDH3B2 [PMID 1531127, 6884990, 11579996, 11946484, 12810727, 15292367]; ALDH6A1 [PMID 1527093, 6418146, 9784915, 10479480, 10675551, 10947204 and 1 more]; ALDH7A1 [PMID 9784915, 9799565, 9862787, 11368003]; ALDOB [PMID 1735445, 1988962, 2355017, 6361812, 7892212, 9784915 and 5 more]; ALDOC [PMID 1735445, 1988962, 2355017, 6361812, 7892212, 9784915 and 5 more]; ALOX12 [PMID 2217179, 2377602, 15292367]; ALOX12B [PMID 9618483, 15292367]; ALOX15 [PMID 11839751, 15292367]; ALOX15B [PMID 11839751, 15292367]; ALOX5 [PMID 2829172, 15292367]; ALPG [PMID 3741411, 6884990, 10884298, 12239217, 12543708, 15026425 and 1 more]; ALPI [PMID 3741411, 6884990, 10884298, 12239217, 12543708, 15026425 and 1 more]; ALPL [PMID 3741411, 6884990, 10884298, 12239217, 12543708, 15026425 and 1 more]; ALPP [PMID 3741411, 6884990, 10884298, 12239217, 12543708, 15026425 and 1 more]; AMACR [PMID 11060344, 11060359, 11356164]; AMPD1 [PMID 1400401, 1429593, 1531127, 2345176, 9857047, 10548543 and 3 more]; AMPD2 [PMID 1400401, 1429593, 1531127, 2345176, 7646062, 9857047 and 5 more]; AMPD3 [PMID 1400401, 1429593, 1531127, 2345176, 9857047, 10548543 and 3 more]; AOX1 [PMID 131802, 1810251, 7061426, 7150652, 8717435, 16906315]; BAAT [PMID 1531127, 9153233, 9784915, 10092594, 10479480, 10578051 and 14 more]; BCKDHA [PMID 1429740, 2914958, 9784915, 10479480, 10675551, 11707336]; BCKDHB [PMID 1429740, 2699399, 2914958, 9665099, 9784915, 10479480 and 2 more]; CFAP410 [PMID 1735445, 1988962, 2355017, 6361812, 7892212, 9784915 and 1 more]; CHAT [PMID 10861222, 15292367].
ACSL1 catalyses a step that precedes the step catalysed by CPS1 [PMID 1550832, 9784915, 10479480, 10675551, 11707336]; CPT1A [PMID 44, 1531127, 1988962, 3955080, 7551818, 7977144 and 41 more]; CPT1B [PMID 44, 1531127, 1988962, 3955080, 7551818, 7977144 and 41 more]; CPT1C [PMID 44, 1531127, 1988962, 3955080, 7551818, 7977144 and 32 more]; CPT2 [PMID 44, 1528846, 1531127, 1988962, 3955080, 7551818 and 38 more]; CRAT [PMID 3759988, 7654220, 7829107, 9784915, 10479480, 10675551 and 5 more]; CROT [PMID 2005, 7829107, 9784915, 10479480, 10675551, 11060359 and 5 more]; CYP1A2 [PMID 9694844, 9784915]; CYP1B1 [PMID 9694844, 9784915]; CYP2A13 [PMID 9694844, 9784915]; CYP2A6 [PMID 9694844, 9784915]; CYP2B6 [PMID 9694844, 9784915]; CYP2C18 [PMID 9694844, 9784915]; CYP2C9 [PMID 9694844, 9784915]; CYP2D6 [PMID 9694844, 9784915]; CYP2E1 [PMID 9694844, 9784915]; CYP2F1 [PMID 9694844, 9784915]; CYP2J2 [PMID 9694844, 9784915]; CYP2S1 [PMID 9694844, 9784915]; CYP3A4 [PMID 9694844, 9784915]; CYP3A43 [PMID 9694844, 9784915]; CYP3A7 [PMID 9694844, 9784915]; CYP4B1 [PMID 9694844, 9784915]; CYP4F11 [PMID 9694844, 9784915]; CYP4F12 [PMID 9694844, 9784915].
ACSL1 catalyses a step that precedes the step catalysed by CYP4F2 [PMID 8244977, 9784915, 9862787]; CYP4F22 [PMID 8244977, 9784915, 9862787]; CYP4F3 [PMID 8244977, 9784915, 9862787]; CYP4F8 [PMID 9694844, 9784915]; CYP4X1 [PMID 9694844, 9784915]; CYP4Z1 [PMID 9694844, 9784915]; DBT [PMID 1429740, 2914958, 9784915, 10479480, 10675551, 11707336]; DHRS4 [PMID 8244977, 8847485, 9784915, 9862787]; DLD [PMID 1429740, 1542694, 2914958, 9784915, 10479480, 10675551 and 3 more]; DLST [PMID 1542694, 9784915, 10479480, 10675551, 11707336]; ECHS1 [PMID 9784915, 10479480, 10675551, 11707336, 20195903, 20490924]; EHHADH [PMID 1679347, 7487879, 8188243, 9784915, 10479480, 10675551 and 6 more]; ELOVL1 [PMID 9784915, 10479480, 10970790]; ELOVL4 [PMID 11138005, 15189125, 15292367]; ENPP1 [PMID 1121274, 1679347, 3194209, 3741411, 6378901, 6884990 and 10 more]; ENTPD1 [PMID 7592562, 9784915, 10479480, 10675551, 11707336]; ENTPD3 [PMID 7592562, 9784915, 10479480, 10675551, 11707336]; ENTPD8 [PMID 7592562, 9784915, 10479480, 10675551, 11707336]; FADS1 [PMID 15292367]; FADS2 [PMID 1346092, 7061494, 8386433, 9867867, 10548543, 11988075 and 6 more]; FASN [PMID 1531127, 2669958, 9759482, 9784915, 10479480, 10675551 and 8 more]; G6PD [PMID 4382012, 7061426, 7150652, 8717435, 13575411, 16906315]; GCAT [PMID 9784915, 10479480, 10675551, 10712613, 11707336]; GLYAT [PMID 657530, 3707752, 9784915, 10079066, 10479480, 10675551 and 3 more]; GLYCTK [PMID 4561013, 12815048, 15292367].
ACSL1 catalyses a step that precedes the step catalysed by GMPS [PMID 4073493, 9784915, 10479480, 10675551, 11707336]; GPD2 [PMID 1531127, 1924964, 2009071, 2884217, 7341659, 10843999 and 1 more]; GPI [PMID 2241164, 7061426, 7150652, 8530082, 8717435, 16906315 and 1 more]; HADH [PMID 9784915, 10479480, 10675551, 11707336, 20195903, 20490924]; HADHB [PMID 7649996, 7775433, 7923814, 8584017, 9469587, 9568246 and 13 more]; HSD17B4 [PMID 1679347, 3821403, 7487879, 7876265, 8188243, 9784915 and 20 more]; IDH1 [PMID 1735445, 1988962, 2355017, 6361812, 7892212, 9784915 and 2 more]; IDH2 [PMID 1735445, 1988962, 2355017, 6361812, 7892212, 9784915 and 2 more]; ISYNA1 [PMID 7061426, 7150652, 8717435, 12941308, 16906315]; ITPA [PMID 1735445, 1988962, 2355017, 6361812, 7892212, 9784915 and 3 more]; LEFTY1 [PMID 438652, 1531127, 6173037, 10749848, 10884298, 15026425 and 1 more]; MARK1 [PMID 1735445, 1988962, 2355017, 6361812, 7892212, 9784915 and 1 more]; MCAT [PMID 9784915, 10479480, 10675551, 11707336, 12882974]; MCCC1 [PMID 7059658, 9784915, 10479480, 10675551, 11707336]; MCCC2 [PMID 7059658, 9784915, 10479480, 10675551, 11707336]; MYO5B [PMID 8584017, 9784915, 10479480]; NAGS [PMID 7126172, 8898873, 9784915, 10479480, 10675551, 11707336 and 2 more]; NME1 [PMID 1735445, 1988962, 2355017, 6361812, 7061426, 7150652 and 5 more]; NME1-NME2 [PMID 1735445, 1988962, 2355017, 6361812, 7892212, 9784915 and 1 more]; NME2 [PMID 1735445, 1988962, 2355017, 6361812, 7061426, 7150652 and 5 more]; NME3 [PMID 1735445, 1988962, 2355017, 6361812, 7061426, 7150652 and 5 more]; NME4 [PMID 1735445, 1988962, 2355017, 6361812, 7892212, 9784915 and 1 more]; NME5 [PMID 1735445, 1988962, 2355017, 6361812, 7892212, 9784915 and 1 more]; NME6 [PMID 1735445, 1988962, 2355017, 6361812, 7061426, 7150652 and 5 more]; NME7 [PMID 1735445, 1988962, 2355017, 6361812, 7892212, 9784915 and 1 more].
ACSL1 catalyses a step that precedes the step catalysed by NT5C2 [PMID 1531127, 10548543, 11133996, 15292367]; NUDT12 [PMID 3741411, 6884990, 10884298, 12239217, 12543708, 15026425 and 1 more]; OGDH [PMID 1542694, 9784915, 10479480, 10675551, 11707336]; OLAH [PMID 9159116]; OXSM [PMID 1531127, 9759482, 9784915, 10479480, 10675551, 11060359 and 5 more]; PANK1 [PMID 1121274, 1679347, 3194209, 6378901, 8241273, 9784915 and 3 more]; PANK2 [PMID 1121274, 1679347, 3194209, 6378901, 8241273, 9784915 and 3 more]; PANK3 [PMID 1121274, 1679347, 3194209, 6378901, 8241273, 9784915 and 3 more]; PANK4 [PMID 1121274, 1679347, 3194209, 6378901, 8241273, 9784915 and 3 more]; PDHA1 [PMID 9784915, 10479480, 10675551, 11707336, 12372595, 16436377]; PDHA2 [PMID 9784915, 10479480, 10675551, 11707336, 12372595, 16436377]; PDHB [PMID 9784915, 10479480, 10675551, 11707336, 12372595, 16436377]; PDHX [PMID 1542694, 9784915, 10479480, 10675551, 11707336, 12372595 and 1 more]; PFKL [PMID 1735445, 1988962, 2355017, 6361812, 7892212, 9784915 and 1 more]; PFKM [PMID 1735445, 1988962, 2355017, 6361812, 7892212, 9784915 and 1 more]; PFKP [PMID 1735445, 1988962, 2355017, 6361812, 7892212, 9784915 and 1 more]; PGM1 [PMID 4829444, 7061426, 7150652, 8717435, 16906315]; PGM2 [PMID 4829444, 7061426, 7150652, 8717435, 16906315]; PIGW [PMID 1531127, 14517336]; PKLR [PMID 1735445, 1988962, 2355017, 6361812, 7892212, 9784915 and 1 more]; PKM [PMID 1735445, 1988962, 2355017, 6361812, 7892212, 9784915 and 1 more]; PPCDC [PMID 438652, 6173037, 9784915, 10479480, 10749848, 10884298 and 1 more]; PRPS1 [PMID 1531127, 15292367]; PRPS2 [PMID 1531127, 15292367]; PTGS1 [PMID 1907252, 9784915, 10479480, 11034610, 14511332, 15292367].
ACSL1 catalyses a step that precedes the step catalysed by PTGS2 [PMID 1907252, 9784915, 10479480, 11034610, 14511332, 15292367]; PYCR1 [PMID 438652, 1531127, 6173037, 10749848, 10884298, 15026425 and 1 more]; PYCR2 [PMID 438652, 1531127, 6173037, 10749848, 10884298, 15026425 and 1 more]; PYCR3 [PMID 438652, 1531127, 6173037, 10749848, 10884298, 15026425 and 1 more]; RPL14 [PMID 10479480, 15292367]; RRM1 [PMID 15907797, 17530838, 18286258]; RRM2 [PMID 15907797, 17530838, 18286258]; RRM2B [PMID 15907797, 17530838, 18286258]; SCD [PMID 1531127, 8076640, 9620315, 9784915, 10479480, 10675551 and 2 more]; SCD5 [PMID 8076640, 9620315, 9784915, 10479480, 10675551, 11707336]; SCP2 [PMID 1703300, 9784915, 10479480, 10675551, 10706581, 11060359 and 2 more]; SLC25A16 [PMID 9784915, 10479480, 10675551, 11707336, 14598172, 15292367]; SLC27A2 [PMID 1531127, 9784915, 10198260, 10479480, 10675551, 11060359 and 10 more]; SLC27A3 [PMID 15292367, 16357361, 16868315, 17495600, 17901542]; SLC27A4 [PMID 9, 2009, 10518211, 12856180, 15292367, 16357361 and 4 more]; SLC27A5 [PMID 6639941, 9784915, 10479480, 12856180, 15292367, 15522816 and 4 more]; SLC27A6 [PMID 15292367, 16357361, 16868315, 17495600, 17901542]; SPR [PMID 1735445, 1988962, 2355017, 6361812, 7892212, 9784915 and 3 more]; SPTLC1 [PMID 1531127, 9363775, 10548543]; SPTLC2 [PMID 1531127, 9363775, 10548543]; SUCLA2 [PMID 9765291, 9784915, 10479480, 10675551, 11707336, 13783048]; SUCLG1 [PMID 9765291, 9784915, 10479480, 10675551, 11707336, 13783048]; SUCLG2 [PMID 9765291, 9784915, 10479480, 10675551, 11707336, 13783048]; TUBA8 [PMID 3821403, 7876265, 9784915, 9827430, 10479480, 10675551 and 14 more].
ACSL1 controls consumption of (15Z)-tetracosenoate [PMID 15292367]; (15Z)-tetracosenoyl-CoA [PMID 15292367]; (4Z,7Z,10Z,13Z,16Z)-docosapentaenoyl-CoA [PMID 15292367]; (4Z,7Z,10Z,13Z,16Z,19Z)-docosahexaenoyl-CoA [PMID 15292367]; (5Z,8Z,11Z,14Z,17Z)-icosapentaenoyl-CoA [PMID 15292367]; (6Z,9Z,12Z,15Z)-octadecatetraenoyl-CoA [PMID 15292367]; (6Z,9Z,12Z,15Z,18Z)-tetracosapentaenoyl-CoA [PMID 15292367]; (6Z,9Z,12Z,15Z,18Z,21Z)-tetracosahexaenoyl-CoA [PMID 15292367]; (7Z,10Z,13Z,16Z,19Z)-docosapentaenoic acid [PMID 15292367]; (7Z,10Z,13Z,16Z,19Z)-docosapentaenoyl-CoA [PMID 15292367]; (9Z,12Z,15Z,18Z)-tetracosatetraenoyl-CoA [PMID 15292367]; (9Z,12Z,15Z,18Z,21Z)-Tetracosaheptaenoyl-CoA [PMID 15292367]; 20-carboxyleukotriene E4 [PMID 9784915]; D-glucopyranose [PMID 7061426, 7150652, 8717435, 16906315]; ITP(3-) [PMID 7061426, 7150652, 8717435, 16906315]; Tetracosahexaenoic acid, n-3 [PMID 15292367]; adenosine 5'-monophosphate [PMID 9784915, 10479480, 10675551, 11060359, 11356164, 11707336 and 1 more]; all-cis-docosa-7,10,13,16-tetraenoic acid [PMID 15292367]; all-cis-icosa-8,11,14-trienoic acid [PMID 15292367]; all-cis-icosa-8,11,14-trienoyl-CoA [PMID 15292367]; all-cis-octadeca-6,9,12,15-tetraenoic acid [PMID 15292367]; alpha-linolenate [PMID 9784915, 10479480, 10548543, 15292367]; alpha-linolenoyl-CoA [PMID 9784915, 10479480, 15292367]; arachidonate [PMID 15292367]; arachidonoyl-CoA(4-) [PMID 15292367].
ACSL1 controls consumption of cerotate [PMID 15292367]; coenzyme A(4-) [PMID 1531127, 7061494, 9784915, 10479480, 10548543, 10675551 and 8 more]; docosahexaenoic acid [PMID 15292367]; elaidate [PMID 15292367]; gamma-linolenate [PMID 15292367]; gamma-linolenoyl-CoA(4-) [PMID 15292367]; hexacosanoyl-CoA [PMID 15292367]; hexadecanoic acid [PMID 1531127, 10548543, 17379924, 17681178]; icosanoate [PMID 15292367]; icosanoyl-CoA [PMID 15292367]; icosatetraenoic acid [PMID 15292367]; linoleate [PMID 9784915, 10479480, 10548543, 10675551, 11707336, 15292367]; margarate [PMID 15292367]; octadecanoate; oleic acid; palmitoleate [PMID 9784915, 10479480]; palmitoleoyl-CoA(4-) [PMID 9784915, 10479480]; pentadecanoate [PMID 15292367]; tetracosanoate [PMID 15292367]; tetracosanoyl-CoA [PMID 15292367]; tetracosatetraenoic acid n-6 [PMID 15292367]; trans-2-octadecenoyl-CoA [PMID 15292367]; trans-vaccenate(1-) [PMID 15292367].
ACSL1 controls production of (15Z)-tetracosenoate [PMID 15292367]; (15Z)-tetracosenoyl-CoA [PMID 15292367]; (4Z,7Z,10Z,13Z,16Z)-docosapentaenoyl-CoA [PMID 15292367]; (4Z,7Z,10Z,13Z,16Z,19Z)-docosahexaenoyl-CoA [PMID 15292367]; (5Z,8Z,11Z,14Z,17Z)-icosapentaenoyl-CoA [PMID 15292367]; (6Z,9Z,12Z,15Z)-octadecatetraenoyl-CoA [PMID 15292367]; (6Z,9Z,12Z,15Z,18Z)-tetracosapentaenoyl-CoA [PMID 15292367]; (6Z,9Z,12Z,15Z,18Z,21Z)-tetracosahexaenoyl-CoA [PMID 15292367]; (7Z,10Z,13Z,16Z,19Z)-docosapentaenoic acid [PMID 15292367]; (7Z,10Z,13Z,16Z,19Z)-docosapentaenoyl-CoA [PMID 15292367]; (9Z,12Z,15Z,18Z)-tetracosatetraenoyl-CoA [PMID 15292367]; (9Z,12Z,15Z,18Z,21Z)-Tetracosaheptaenoyl-CoA [PMID 15292367]; 20-carboxyleukotriene E4 [PMID 9784915]; D-glucopyranose 6-phosphate(2-) [PMID 7061426, 7150652, 8717435, 16906315]; IDP(3-) [PMID 7061426, 7150652, 8717435, 16906315]; Tetracosahexaenoic acid, n-3 [PMID 15292367]; adenosine 5'-monophosphate [PMID 1531127, 9784915, 10479480, 10675551, 11060359, 11356164 and 2 more]; all-cis-docosa-7,10,13,16-tetraenoic acid [PMID 15292367]; all-cis-icosa-8,11,14-trienoic acid [PMID 15292367]; all-cis-icosa-8,11,14-trienoyl-CoA [PMID 15292367]; all-cis-octadeca-6,9,12,15-tetraenoic acid [PMID 15292367]; alpha-linolenate [PMID 9784915, 10479480, 15292367]; alpha-linolenoyl-CoA [PMID 7061494, 9784915, 10479480, 15292367]; arachidonate [PMID 15292367]; arachidonoyl-CoA(4-) [PMID 15292367].
ACSL1 controls production of cerotate [PMID 15292367]; coenzyme A(4-) [PMID 9784915, 10479480, 10675551, 11060359, 11356164, 11707336 and 1 more]; docosahexaenoic acid [PMID 15292367]; elaidate [PMID 15292367]; gamma-linolenate [PMID 15292367]; gamma-linolenoyl-CoA(4-) [PMID 15292367]; hexacosanoyl-CoA [PMID 15292367]; icosanoate [PMID 15292367]; icosanoyl-CoA [PMID 15292367]; icosatetraenoic acid [PMID 15292367]; linoleate [PMID 9784915, 10479480, 10675551, 11707336, 15292367]; margarate [PMID 15292367]; palmitoleate [PMID 9784915, 10479480]; palmitoleoyl-CoA(4-) [PMID 9784915, 10479480]; palmitoyl-CoA(4-) [PMID 1531127, 10548543, 17379924, 17681178]; pentadecanoate [PMID 15292367]; stearoyl-CoA(4-); tetracosanoate [PMID 15292367]; tetracosanoyl-CoA [PMID 15292367]; tetracosatetraenoic acid n-6 [PMID 15292367]; trans-2-octadecenoyl-CoA [PMID 15292367]; trans-vaccenate(1-) [PMID 15292367].